Caption: The relationship among some significantly changed pathways and differential metabolites involved in each metabolic pathway. The red arrow indicates the growth stage from young mushroom to marketable mature mushroom, the blue arrow indicates the growth stage from marketable mature mushroom to physiological maturity mushroom. The directions of the arrow indicate the up-regulation and down-regulation of metabolites.
Paper: Untargeted Metabolomics Reveals Alterations in the Primary Metabolites and Potential Pathways in the Vegetative Growth of Morchella sextelata. Kejun Deng, et al. Front Mol Biosci. 2021;8:632341. PMC7985181, F7
Pathway figure: Relationship among some significantly changed pathways and differential metabolites involved in each metabolic pathway
